EC 3.4.17.1: carboxypeptidase A (BRENDA) (part 2 of 5)
Reaction: release of a C-terminal amino acid, but little or no action with -Asp, -Glu, -Arg, -Lys or -Pro

Mock, W.L.; Tsay, J.T. pK Values for active site residues of carboxypeptidase A (1988), J. Biol. Chem., 263, 8635-8641.
Organisms: Bos taurus
Reaction and mechanism: release of a C-terminal amino acid, but little or no action with -Asp, -Glu, -Arg, -Lys or -Pro (mechanism); release of a C-terminal amino acid, but little or no action with -Asp, -Glu, -Arg, -Lys or -Pro (pK values of active site residues, analysis of kinetics and mechanism under alkaline conditions)
Inhibitors (-): 2-(1-Carboxy-2-phenyl ethyl)-4,6-dichlorophenol; 2-(1-Carboxy-2-phenylethyl)-4-phenylazophenol; 2-(1-Carboxy-2-phenylethyl)phenol; study of pH-dependence of inhibition
pH optimum: pK-values of active residues; 7-8 (substrate-dependent)
pH range: pK values of active site residues

Gettins, P. On the coordination of inhibitors to the metal ion of carboxypeptidase A. A 113Cd and 31P NMR study (1986), J. Biol. Chem., 261, 15513-15518.
Organisms: Bos taurus
Inhibitors (-): Benzylsuccinic acid (Ki: 450 nM); L-Phe-phosphoramidate-phenylester (Ki: 0.0021 mM); study about coordination of low molecular weight inhibitors to metal ion; potato carboxypeptidase inhibitor (Ki: 5 nM); thioglycolate; thiolactate
Ki: 0.000005 mM for potato carboxypeptidase inhibitor; 0.0021 mM for L-Phe-phosphoramidate-phenylester

Kumar, S.; Vasudevan, P.; Dua, R.D. Activity of carboxypeptidase A bound to a modified cellulosic matrix (1986), Appl. Biochem. Biotechnol., 12, 107-119.
Organisms: Capra hircus
Metals and ions: Zn2+
KM: Km values of immobilized enzyme generally higher than those in solution
Source tissue: pancreas
pH optimum: 7.5
pH range: 5-9
Temperature optimum: 50 °C
Temperature range: 30-70 °C (30°C, native enzyme: about 60% of maximum activity, immobilized enzyme: about 65% of maximum activity, 70°C, native enzyme: about 10% of maximum activity, immobilized enzyme: about 80% of maximum activity)
Thermal stability: 50 °C (half-life: native enzyme 20 min, immobilized enzyme 2 h 48 min)
Stability: immobilization on acid chloride or oxidised cellulose increases half-life from 20 min to 168 min
Storage: 4°C, immobilized enzyme, 6 months, 8% loss of activity

Suh, J.; Cho, W.; Chung, S. Carboxypeptidase A-catalysed hydrolysis of alpha-(acylamino)cinnamoyl derivatives of L-beta-phenyllactate and L-phenylalaninate: evidence for acyl-enzyme intermediates (1985), J. Am. Chem. Soc., 107, 4530-4535.
Organisms: Bos taurus
Reaction and mechanism: release of a C-terminal amino acid, but little or no action with -Asp, -Glu, -Arg, -Lys or -Pro (mechanism); release of a C-terminal amino acid, but little or no action with -Asp, -Glu, -Arg, -Lys or -Pro (evidence for acyl-enzyme intermediates)
Substrates and products: L-beta-phenyllactate-alpha-((2-naphthoyl)amino)-cinnamoyl ester + H2O => L-beta-phenyllactate + alpha-((2-naphthoyl)amino) cinnamate; L-beta-phenyllactate-alpha-(acetylamino)-cinnamoyl ester + H2O => L-beta-phenyllactate + alpha-(acetylamino)cinnamate; L-beta-phenyllactate-alpha-(benzoylylamino)-cinnamoyl ester + H2O => L-beta-phenyllactate + alpha-(benzoylamino)-cinnamate; acyl-enzyme intermediates
KM: 0.000124 mM for L-beta-phenyllactate-alpha-((2-naphthoyl)amino)-cinnamoyl ester; 0.000223 mM for L-beta-phenyllactate-alpha-(benzoylylamino)-cinnamoyl ester; 0.0124 mM for L-beta-phenyllactate-alpha-(acetylamino)-cinnamoyl ester
kcat: 0.276 s-1 for L-beta-phenyllactate-alpha-((2-naphthoyl)amino)-cinnamoyl ester; 0.46 s-1 for L-beta-phenyllactate-alpha-(benzoylylamino)-cinnamoyl ester; 0.725 s-1 for L-beta-phenyllactate-alpha-(acetylamino)-cinnamoyl ester

Lee, K.J.; Kim, D.H. Design of mechanism-based carboxypeptidase A inactivators on the basis of the X-ray crystal structure and catalytic reaction pathway (1998), Bioorg. Med. Chem., 6, 1613-1622.
Organisms: Bos taurus
Reaction and mechanism: release of a C-terminal amino acid, but little or no action with -Asp, -Glu, -Arg, -Lys or -Pro (mechanism); release of a C-terminal amino acid, but little or no action with -Asp, -Glu, -Arg, -Lys or -Pro (evidence of general base pathway)
Substrates and products: Gly-L-Tyr + H2O => Gly + L-Tyr (low activity)
Inhibitors (-): N-(hydroxyacetyl)-Phe (irreversible inactivation, Kinact/Ki: 71 M-1s-1); O-(hydroxyacetyl)-beta-phenyllactate (irreversible inactivation, Kinact/Ki: 57 M-1s-1)
pH optimum: 7.5 (assay at)
Temperature optimum: 25 °C (assay at)
Crystal structure: structural analysis of enzyme-GlyTyr complexes, design of mechanism-based inactivators based thereon
Application: medicine (design of mechanism-based, specific inhibitors to cure disease caused by enzyme overfunction)

Vertesi, A.; Simon, L.M.; Kiss, I.; Szajani, B. Preparation, characterization and application of immobilized carboxypeptidase A (1999), Enzyme Microb. Technol., 25, 73-79.
Organisms: Bos taurus
Substrates and products: hippuryl-L-Phe + H2O => hippuric acid + L-Phe
KM: 1.07 mM for hippuryl-L-Phe (soluble enzyme); 1.65 mM for hippuryl-L-Phe (immobilized enzyme)
Specific activity: comparison of activities of enzyme immobilized on different supports, highest activity for polyacrylamide bead support
pH optimum: 7.5 (assay at); 7.5-8 (identical for soluble and immobilized enzymes)
Temperature optimum: 30-35 °C (soluble enzyme); 50-55 °C (immobilized enzyme)
pH stability: 8.5 (quick inactivation of soluble enzyme, no inactivation of immobilized enzyme)
Thermal stability: 55 °C (35% activity after 30 min of immobilized enzyme, no activity of soluble enzyme)
Stability: hydrophobic environment of immobilized enzyme enhances conformational stability
Application: synthesis (immobilization for synthetic use); synthesis (useful tools for peptide biosynthesis in non-conventional media, considered)

Asante-Appiah, E.; Chan, W.C. Analysis of the interactions between an enzyme and multiple inhibitors using combination plots (1996), Biochem. J., 320, 17-26.
Organisms: Bos taurus
Inhibitors (-): analysis of interactions between enzyme and multiple inhibitors using combination plots

Zenchenko, T.A.; Morozov, V.N. Mechanical deformation enhances catalytic activity of crystalline carboxypeptidase A (1995), Protein Sci., 4, 251-257.
Organisms: Bos taurus
Reaction and mechanism: release of a C-terminal amino acid, but little or no action with -Asp, -Glu, -Arg, -Lys or -Pro (mechanism); release of a C-terminal amino acid, but little or no action with -Asp, -Glu, -Arg, -Lys or -Pro (conceptual model of relationship between activity, mechanism and conformational mobility)
Substrates and products: hippuryl-DL-phenyllactate + H2O => hippuric acid + DL-phenyllactate
Inhibitors (-): mechanic strain may modify effect of inhibitors
Specific activity: mechanical deformation enhances catalytic activity of crystalline carboxypeptidase A
Crystal structure: mechanical deformation enhances catalytic activity of crystalline carboxypeptidase A

Mock, W.L.; Wang, L. Synergistic inhibition of carboxypeptidase A by zinc ion and imidazole (1999), Biochem. Biophys. Res. Commun., 257, 239-243.
Organisms: Bos taurus
Metals and ions: Zn2+ (Zn enhances kinetic inhibition by imidazole 560fold due to formation of ternary complexes with enzyme)
Inhibitors (-): imidazole (Zn2+ enhances kinetic inhibition by imidazole 560fold due to formation of ternary complexes with enzyme)

Weizetfel, J.C.; Smania, A.M.; Barra, H.S.; Argarana, C.E. A brain protein (P30) that immunoreacts with a polyclonal anti-pancreatic carboxypeptidase A antibody shows properties that are shared with tubulin carboxypeptidase (1997), Mol. Cell. Biochem., 170, 139-146.
Organisms: Bos taurus
Source tissue: brain (mainly, protein P30, tentatively identified as inactive monomeric carboxypeptidase based on immunoreaction, properties shared with tubulin carboxypeptidase A)
Purification: also brain protein P30

Banci, L.; Schroeder, S.; Kollman, P.A. Molecular dynamics characterization of the active cavity of carboxypeptidase A and some of its inhibitor adducts (1992), Proteins, 13, 288-305.
Organisms: Bos taurus
Reaction and mechanism: release of a C-terminal amino acid, but little or no action with -Asp, -Glu, -Arg, -Lys or -Pro (molecular dynamics characterization of active cavity)
Inhibitors (-): molecular dynamics characterization of inhibitor adducts and structural variations induced by inhibitors

Bradley, G.; Naude, R.J.; Muramoto, K.; Yamauchi, F.; Oeloefsen, W. Ostrich (Struthio camelus) carboxypeptidase A: purification, kinetic properties and characterization of the pancreatic enzyme (1994), Int. J. Biochem., 26, 555-564.
Organisms: Struthio camelus
Protein: beta and gamma form
Substrates and products: carbobenzoxy-Gly-Gly-Leu + H2O => carbobenzoxy-Gly-Gly + Leu; carbobenzoxy-Gly-Gly-Phe + H2O => carbobenzoxy-Gly-Gly + Phe; carbobenzoxy-Gly-Gly-Val + H2O => carbobenzoxy-Gly-Gly + Val; carbobenzoxy-Gly-L-Leu + H2O => carbobenzoxy-Gly + L-Leu; carbobenzoxy-Gly-L-Phe + H2O => carbobenzoxy-Gly + L-Phe; hippuryl-DL-phenyllactate + H2O => hippuric acid + DL-phenyllactate; hippuryl-L-Phe + H2O => hippuric acid + L-Phe
Metals and ions: Zn2+
Inhibitors (-): 3-Phenylpropionic acid (Ki: 0.482 mM); aminobenzylsuccinic acid (Ki: 0.039 mM); D-Phe (Ki: 0.074 mM); D-Trp (Ki: 0.014 mM); potato carboxypeptidase inhibitor (Ki: 107 nM)
Ki: 0.000107 mM for potato carboxypeptidase inhibitor; 0.014 mM for D-Trp; 0.039 mM for aminobenzylsuccinic acid; 0.074 mM for D-Phe; 0.482 mM for 3-Phenylpropionic acid
KM: 0.15 mM for hippuryl-DL-phenyllactate; 0.16 mM for carbobenzoxy-Gly-L-Leu; 0.41 mM for hippuryl-L-Phe; 0.71 mM for carbobenzoxy-Gly-L-Phe; 0.74 mM for Carbobenzoxy-Gly-Gly-Leu; 1.34 mM for Carbobenzoxy-Gly-Gly-Phe; 2.11 mM for carbobenzoxy-Gly-Gly-Val
kcat: 0.081 s-1 for hippuryl-DL-phenyllactate; 1.28 s-1 for Carbobenzoxy-Gly-Leu; 5.02 s-1 for Carbobenzoxy-Gly-Gly-Leu; 5.85 s-1 for Carbobenzoxy-Gly-Phe; 5.98 s-1 for hippuryl-Phe; 6.13 s-1 for carbobenzoxy-Gly-Gly-Val; 11.9 s-1 for Carbobenzoxy-Gly-Gly-Phe
Specific activity: 17.24 µmol/min/mg
Source tissue: pancreas
Molecular weight: 34400 Da (SDS-PAGE, type beta); 34600 Da (SDS-PAGE, type gamma)
pH optimum: 7.5 (assay at); 8-8.5
Temperature optimum: 25 °C (assay at)
Thermal stability: 40 °C (below)

Chai, J.J.; He, C.H.; Li, M.; Tang, L.; Ming, L. Crystal structure of carboxypeptidase A complexed with an inactivator in two crystal forms (1998), Protein Eng., 11, 841-845.
Organisms: Bos taurus
Reaction and mechanism: release of a C-terminal amino acid, but little or no action with -Asp, -Glu, -Arg, -Lys or -Pro (mechanism); release of a C-terminal amino acid, but little or no action with -Asp, -Glu, -Arg, -Lys or -Pro (mechanisms elucidated from complex with inactivator 2-benzyl-3-iodo-propanoic acid)
Inhibitors (-): 2-benzyl-3-iodo-propanoic acid (mechanisms elucidated from complex with inactivator)
Source tissue: pancreas
Crystal structure: crystal structure of complex with inactivator 2-benzyl-3-iodo-propanoic acid in two crystal forms

Zhang, K.; Chance, B. X-ray absorption fine structure study of the active site of zinc and cobalt carboxypeptidase A in their solution and crystalline forms (1992), Biochemistry, 31, 1159-1168.
Organisms: Bos taurus
Metals and ions: Co2+ (X-ray absorption fine study of Co environment in active site, comparison to Zn metalloenzyme); Zn2+ (X-ray absorption fine study of Zn environment in active site, comparison to Co metalloenzyme)
Crystal structure: x-ray absorption fine study of active site in solution and crystalline forms

Auld, D.S.; Bertini, I.; Donaire, A.; Messori, L.; Moratal, J.M. pH-dependent properties of cobalt(II) carboxypeptidase A-inhibitor complexes (1992), Biochemistry, 31, 3840-3846.
Organisms: Bos taurus
Inhibitors (-): pH-dependent properties of Co enzymeûL-Phe complexes
pH range: pH-dependent properties of cobalt enzymeûinhibitor complexes

Larsen, K.S.; Auld, D.S. Carboxypeptidase A: mechanism of zinc inhibition (1989), Biochemistry, 28, 9620-9625.
Organisms: Bos taurus
Inhibitors (-): Zn2+ (effect of pH on Zn inhibition, ZnOH+ is inhibitory in vivo)
Source tissue: pancreas
pH range: effect of pH on zinc inhibition

Kim, H.; Lipscomb, N. Comparison of the structures of three carboxypeptidase A-phosphonate complexes determined by X-ray crystallography (1991), Biochemistry, 30, 8171-8180.
Organisms: Bos taurus
Inhibitors (-): CBZ-Ala-Gly-PSI[P(O2)O]-Phe (crystallographic study of structure Ki: 0.710 nM); CBZ-Phe-Val-PSI[P(O2)O]-Phe (crystallographic study of structure Ki: 0.000011 nM)
Ki: 0.00000071 mM for CBZ-Ala-Gly-PSI[P(O2)O]-Phe (crystallographic study of structure)
Crystal structure: comparison of three carboxypeptidase A-phosphonate complexes

Gardell, S.J.; Craik, C.S.; Clauser, E.; Goldsmith, E.J.; Stewart, C.B.; Graf, M.; Rutter, W.J. A novel rat carboxypeptidase, CPA2: characterization, molecular cloning, and evolutionary implications on substrate specificity in the carboxypeptidase gene family (1988), J. Biol. Chem., 263, 17828-17836.
Organisms: Rattus norvegicus
Protein: carboxypeptidase A 2, evolutionary relationships between rat carboxypeptidases
Substrates and products: N-carbobenzoxy-Gly-Gly-L-Leu + H2O => N-carbobenzoxy-Gly-Gly + L-Leu; N-carbobenzoxy-Gly-Gly-L-Phe + H2O => N-carbobenzoxy-Gly-Gly + L-Phe; N-carbobenzoxy-Gly-L-Phe + H2O => N-carbobenzoxy-Gly + L-Phe; N-carbobenzoxy-Gly-L-Tyr + H2O => N-carbobenzoxy-Gly + L-Tyr
KM: 0.0346 mM for N-carbobenzoxy-Gly-Gly-L-Phe (carboxypeptidase 1); 0.0449 mM for N-carbobenzoxy-Gly-L-Phe (carboxypeptidase 1); 0.143 mM for N-carbobenzoxy-Gly-L-Tyr (carboxypeptidase 1); 0.145 mM for N-carbobenzoxy-Gly-L-Tyr (carboxypeptidase 2); 0.314 mM for N-carbobenzoxy-Gly-Gly-L-Phe (carboxypeptidase 2); 0.74 mM for N-carbobenzoxy-Gly-Gly-L-Leu (carboxypeptidase 1); 0.985 mM for N-carbobenzoxy-Gly-L-Phe (carboxypeptidase 2); 6.53 mM for N-carbobenzoxy-Gly-Gly-L-Leu (carboxypeptidase 2)
kcat: 14 s-1 for N-carbobenzoxy-Gly-Gly-L-Leu (carboxypeptidase 2); 14.4 s-1 for N-carbobenzoxy-Gly-L-Tyr (carboxypeptidase 1); 16.8 s-1 for N-carbobenzoxy-Gly-L-Phe (carboxypeptidase 2); 22.4 s-1 for N-carbobenzoxy-Gly-L-Phe (carboxypeptidase 1); 26.2 s-1 for N-carbobenzoxy-Gly-L-Tyr (carboxypeptidase 2); 57 s-1 for N-carbobenzoxy-Gly-Gly-L-Phe (carboxypeptidase 1); 97 s-1 for N-carbobenzoxy-Gly-Gly-L-Phe (carboxypeptidase 2); 199 s-1 for N-carbobenzoxy-Gly-Gly-L-Leu (carboxypeptidase 1)
Source tissue: pancreas
Subunits: amino acid composition described

Kilshtain-Vardi, A.; Glick, M.; Greenblatt, H.M.; Goldblum, A.; Shoham, G. Refined structure of bovine carboxypeptidase A at 1.25 A resolution (2003), Acta Crystallogr. Sect. D, 59, 323-333.
Organisms: Bos taurus
Crystal structure: 1.25 A resolution
Names used: CPA

van Aalten, D.M.F.; Chong, C.R.; Joshua-Tor, L. Crystal structure of carboxypeptidase A complexed with D-cysteine at 1.75.ANG. - Inhibitor-induced conformational changes (2000), Biochemistry, 39, 10082-10089.
Organisms: Bos taurus
Protein: CPA1 (P00730)
Inhibitors (-): D-Cys (binds tightly to the active site zinc. D-Cys binds the active site zinc with a sulfur ligand and forms additional interactions with surrounding side chains of the enzyme. D-Cys binding induces a concerted motion of the side chains around the sinc ion)
Crystal structure: crystal structure of carboxypeptidase A complexed with D-cysteine at 1.75 A
Names used: CPD

Mock, W.L.; Cheng, H. Principles of hydroxamate inhibition of metalloproteases: carboxypeptidase A (2000), Biochemistry, 39, 13945-13952.
Organisms: Bos taurus
Substrates and products: anisylazoformyl-L-Phe + H2O -> anisylazoformic acid + L-Phe; N-[3-(2-furyl)]acryloyl-L-Phe-L-Phe + H2O -> N-[3-(2-furyl)]acryloyl-L-Phe + L-Phe
Inhibitors (-): 2-(1-hydroxy-5-oxopyrrolidin-2-yl)-3-phenylpropanoic acid; 2-benzyl-3-[(difluoroacetyl)(hydroxy)amino]propanoic acid; 2-benzyl-3-[(fluoroacetyl)(hydroxy)amino]propanoic acid; 2-benzyl-3-[formyl(hydroxy)amino]propanoic acid; 2-benzyl-3-[hydroxy(methoxyacetyl)amino]propanoic acid; 2-benzyl-3-[hydroxy(methoxycarbonyl)amino]propanoic acid; 2-benzyl-3-[hydroxy(trifluoroacetyl)amino]propanoic acid; 3-[acetyl(hydroxy)amino]-2-benzylpropanoic acid
Ki: 0.00139 mM for 2-benzyl-3-[formyl(hydroxy)amino]propanoic acid (25°C, limiting value for Ki-value at intermediate pH); 0.00259 mM for 2-benzyl-3-[(difluoroacetyl)(hydroxy)amino]propanoic acid (25°C, limiting value for Ki-value at intermediate pH); 0.00529 mM for 2-(1-hydroxy-5-oxopyrrolidin-2-yl)-3-phenylpropanoic acid (25°C, limiting value for Ki-value at intermediate pH); 0.00806 mM for 3-[acetyl(hydroxy)amino]-2-benzylpropanoic acid (25°C, limiting value for Ki-value at intermediate pH); 0.009 mM for 2-benzyl-3-[hydroxy(methoxyacetyl)amino]propanoic acid (25°C, limiting value for Ki-value at intermediate pH); 0.00942 mM for 2-benzyl-3-[hydroxy(trifluoroacetyl)amino]propanoic acid (25°C, limiting value for Ki-value at intermediate pH); 0.012 mM for 2-benzyl-3-[(fluoroacetyl)(hydroxy)amino]propanoic acid (25°C, limiting value for Ki-value at intermediate pH); 0.0994 mM for 2-benzyl-3-[hydroxy(methoxycarbonyl)amino]propanoic acid (25°C, limiting value for Ki-value at intermediate pH)
Source tissue: pancreas

Chong, C.R.; Auld, D.S. Inhibition of carboxypeptidase A by D-penicillamine: mechanism and implications for drug design (2000), Biochemistry, 39, 7580-7588.
Organisms: Bos taurus
Inhibitors (-): D-Cys; D-penicillamine; L-Cys; L-Penicillamine
Ki: D-penicillamine sulfide: Ki-value above 27 mM; 0.0023 mM for D-Cys (zinc carboxypeptidase A); 0.35 mM for L-Cys (zinc carboxypeptidase A); 1.2 mM for D-penicillamine (zinc carboxypeptidase A); 1.7 mM for L-Penicillamine (zinc carboxypeptidase A)

Cho, J.H.; Kim, D.H.; Lee, K.J.; Choi, K.Y. The role of Tyr248 probed by mutant bovine carboxypeptidase A: insight into the catalytic mechanism of carboxypeptidase A (2001), Biochemistry, 40, 10197-10203.
Organisms: Bos taurus
Substrates and products: hippuryl-DL-beta-phenyllactate + H2O -> ?; hippuryl-L-Phe + H2O -> hippuric acid + L-Phe; N-[3-(2-furyl)acryloyl]-Phe-Phe + H2O -> N-[3-(2-furyl)acryloyl]-Phe + Phe; O-(trans-p-chlorocinnamoyl)-L-beta-phenyllactate + H2O -> ?
Inhibitors (-): (2R,3S)-2-benzyl-3,4-epoxybutanoic acid
Ki: 0.3 mM for (2R,3S)-2-benzyl-3,4-epoxybutanoic acid (pH 7.5, 25°C, mutant enzyme Y248F); 0.35 mM for (2R,3S)-2-benzyl-3,4-epoxybutanoic acid (pH 7.5, 25°C, wild-type enzyme); 1.1 mM for (2R,3S)-2-benzyl-3,4-epoxybutanoic acid (pH 7.5, 25°C, mutant enzyme Y248A)
KM: 0.49 mM for O-(trans-p-chlorocinnamoyl)-L-beta-phenyllactate (pH 7.5, 25°C, mutant enzyme Y248A); 3.3 mM for hippuryl-L-Phe (pH 7.5, 25°C, mutant enzyme Y248A); 5.6 mM for hippuryl-L-Phe (pH 7.5, 25°C, mutant enzyme Y248F); 5.8 mM for O-(trans-p-chlorocinnamoyl)-L-beta-phenyllactate (pH 7.5, 25°C, mutant enzyme Y248F); 27 mM for N-[3-(2-furyl)acryloyl]-Phe-Phe (pH 7.5, 25°C, mutant enzyme Y248A); 60 mM for hippuryl-L-Phe (pH 7.5, 25°C, wild-type enzyme); 76 mM for N-[3-(2-furyl)acryloyl]-Phe-Phe (pH 7.5, 25°C, mutant enzyme Y248F); 120 mM for O-(trans-p-chlorocinnamoyl)-L-beta-phenyllactate (pH 7.5, 25°C, wild-type enzyme); 340 mM for N-[3-(2-furyl)acryloyl]-Phe-Phe (pH 7.5, 25°C, wild-type enzyme); 780 mM for hippuryl-DL-beta-phenyllactate (pH 7.5, 25°C, mutant enzyme Y248F); 1300 mM for hippuryl-DL-beta-phenyllactate (pH 7.5, 25°C, wild-type enzyme)
kcat: 0.05 s-1 for N-[3-(2-furyl)acryloyl]-Phe-Phe (pH 7.5, 25°C, wild-type enzyme); 0.1 s-1 for hippuryl-DL-beta-phenyllactate (pH 7.5, 25°C, wild-type enzyme); 0.11 s-1 for O-(trans-p-chlorocinnamoyl)-L-beta-phenyllactate (pH 7.5, 25°C, wild-type enzyme); 0.27 s-1 for O-(trans-p-chlorocinnamoyl)-L-beta-phenyllactate (pH 7.5, 25°C, mutant enzyme Y248F); 0.39 s-1 for hippuryl-DL-beta-phenyllactate (pH 7.5, 25°C, mutant enzyme Y248F); 0.55 s-1 for N-[3-(2-furyl)acryloyl]-Phe-Phe (pH 7.5, 25°C, mutant enzyme Y248F); 0.56 s-1 for O-(trans-p-chlorocinnamoyl)-L-beta-phenyllactate (pH 7.5, 25°C, mutant enzyme Y248A); 0.88 s-1 for hippuryl-L-Phe (pH 7.5, 25°C, wild-type enzyme); 1 s-1 for N-[3-(2-furyl)acryloyl]-Phe-Phe (pH 7.5, 25°C, mutant enzyme Y248A); 4 s-1 for hippuryl-L-Phe (pH 7.5, 25°C, mutant enzyme Y248F); 5.1 s-1 for hippuryl-L-Phe (pH 7.5, 25°C, mutant enzyme Y248A); 6.08 s-1 for O-(trans-p-chlorocinnamoyl)-L-beta-phenyllactate (pH 7.5, 25°C, mutant enzyme Y248A); 6.08 s-1 for hippuryl-L-Phe (pH 7.5, 25°C, wild-type enzyme)
Variants: Y248A (the ratio of turnover number to Km-value with hippuryl-L-Phe as substrate is 113fold lower than that of the wild-type enzyme, the ratio of turnover number to Km-value with N-[3-(2-furyl)acryloyl]-Phe-Phe as substrate is 262fold lower than that of the wild-type enzyme, the ratio of turnover number to Km-value with O-(trans-p-chlorocinnamoyl)-L-beta-phenyllactate as substrate is 85fold lower than that of the wild-type enzyme. The Ki-value for (2R,3S)-2-benzyl-3,4-epoxybutanoic acid is 3.1fold higher than the wild-type value); Y248F (the ratio of turnover number to Km-value with hippuryl-L-Phe as substrate is 49fold lower than that of the wild-type enzyme, the ratio of turnover number to Km-value with N-[3-(2-furyl)acryloyl]-Phe-Phe as substrate is 49fold lower than that of the wild-type enzyme, the ratio of turnover number to Km-value with O-(trans-p-chlorocinnamoyl)-L-beta-phenyllactate as substrate is 52.4fold lower than that of the wild-type enzyme, the ratio of turnover number to Km-value with hippuryl-DL-beta-phenyllactate as substrate is 6.5fold lower than that of the wild-type enzyme.The Ki-value for (2R,3S)-2-benzyl-3,4-epoxybutanoic acid is 86% of the wild-type value)
Cloning: expression in Escherichia coli

Cho, J.H.; Kim, D.H.; Chung, S.J.; Ha, N.C.; Oh, B.H.; Yong Choi, K. Insight into the stereochemistry in the inhibition of carboxypeptidase A with N-(hydroxyaminocarbonyl)phenylalanine: binding modes of an enantiomeric pair of the inhibitor to carboxypeptidase A (2002), Bioorg. Med. Chem., 10, 2015-2022.
Organisms: Bos taurus
Protein: CPA1 (P00730)
Inhibitors (-): D-N-hydroxyaminocarbonyl phenylalanine; L-N-hydroxyaminocarbonyl phenylalanine
Ki: 0.0015 mM for D-N-hydroxyaminocarbonyl phenylalanine; 0.0046 mM for L-N-hydroxyaminocarbonyl phenylalanine
Crystal structure: enzyme inhibitor complexes with D-N-hydroxyaminocarbonyl phenylalanine, L-N-hydroxyaminocarbonyl phenylalanine or aminocarbonylphenylalanine

Lee, M.; Kim, D.H. Syntheses and kinetic evaluation of racemic and optically active 2-benzyl-2-methyl-3,4-epoxybutanoic acids as irreversible inactivators for carboxypeptidase A (2002), Bioorg. Med. Chem., 10, 913-922.
Organisms: Bos taurus
Substrates and products: hippuryl-L-Phe + H2O -> hippuric acid + L-Phe; O-(trans-p-chlorocinnamyl)-L-beta-phenyllactate + H2O -> ?
Inhibitors (-): (2R,3S)-2-benzyl-2-methyl-3,4-epoxybutanoic acid; (2R,3S)-2-benzyl-3,4-epoxybutanoic acid; (2S,3R)-2-benzyl-2-methyl-3,4-epoxybutanoic acid; (2S,3R)-2-benzyl-3,4-epoxybutanoic acid; no inhibition by erythro-2-benzyl-2-methyl-3,4-epoxybutanoic acid; threo-2-benzyl-2-methyl-3,4-epoxybutanoic acid
Ki: 0.19 mM for (2S,3R)-2-benzyl-3,4-epoxybutanoic acid (pH 7.5, 25°C, substrate: hippuryl-L-Phe); 0.34 mM for (2R,3S)-2-benzyl-3,4-epoxybutanoic acid (pH 7.5, 25°C, substrate: hippuryl-L-Phe); 1.1 mM for (2S,3R)-2-benzyl-2-methyl-3,4-epoxybutanoic acid (pH 7.5, 25°C, substrate: O-(trans-p-chlorocinnamyl)-L-beta-phenyllactate); 2.2 mM for (2S,3R)-2-benzyl-2-methyl-3,4-epoxybutanoic acid (pH 7.5, 25°C, substrate: hippuryl-L-Phe); 5.4 mM for (2R,3S)-2-benzyl-2-methyl-3,4-epoxybutanoic acid (pH 7.5, 25°C, substrate: hippuryl-L-Phe); 5.7 mM for (2R,3S)-2-benzyl-2-methyl-3,4-epoxybutanoic acid (pH 7.5, 25°C, substrate: O-(trans-p-chlorocinnamyl)-L-beta-phenyllactate); 5.9 mM for threo-2-benzyl-2-methyl-3,4-epoxybutanoic acid (pH 7.5, 25°C, substrate: hippuryl-L-Phe)
Source tissue: pancreas

Jin, J.Y.; Tian, G.R.; Kim, D.H. Optically active 2-benzyl-3-methanesulfinylpropanoic acid: Synthesis and evaluation as inhibitors for carboxypeptidase A (2003), Bioorg. Med. Chem., 11, 4377-4381.
Organisms: Bos taurus
Substrates and products: O-(trans-p-chlorocinnamoyl)-L-beta-phenyllactate + H2O -> ?
Inhibitors (-): (2R,4S)-2-benzyl-3-methanesulfinylpropanoic acid; (2S,4R)-2-benzyl-3-methanesulfinylpropanoic acid; (2S,4S)-2-benzyl-3-methanesulfinylpropanoic acid; (R)-2-benzyl-3-(methylthio)propanoic acid; (RS)-2-benzyl-3-(methylthio)propanoic acid; (S)-2-benzyl-3-(methylthio)propanoic acid; no inhibition by (2R,4R)-2-benzyl-3-methanesulfinylpropanoic acid
Ki: 0.1 mM for (RS)-2-benzyl-3-(methylthio)propanoic acid (pH 7.5); 0.56 mM for (2S,4S)-2-benzyl-3-methanesulfinylpropanoic acid (pH 7.5); 0.74 mM for (S)-2-benzyl-3-(methylthio)propanoic acid (pH 7.5); 1.46 mM for (R)-2-benzyl-3-(methylthio)propanoic acid (pH 7.5); 2.79 mM for (2R,4S)-2-benzyl-3-methanesulfinylpropanoic acid (pH 7.5); 3.86 mM for (2S,4R)-2-benzyl-3-methanesulfinylpropanoic acid (pH 7.5)

Lee, H.S.; Kim, D.H. Synthesis and evaluation of alpha,alpha-disubstituted-3-mercaptopropanoic acids as inhibitors for carboxypeptidase A and implications with respect to enzyme inhibitor design (2003), Bioorg. Med. Chem., 11, 4685-4691.
Organisms: Bos taurus
Substrates and products: hippuryl-L-Phe + H2O -> hippuric acid + L-Phe
Inhibitors (-): (R)-2-mercaptomethyl-2-methyl-3-phenylpropanoic acid; (RS)-2-mercaptomethyl-2-methyl-3-phenylpropanoic acid; (RS)-2-mercaptomethyl-2-methylbutanoic acid; (RS)-2-mercaptomethylbutyric acid
Ki: 0.0001 mM for (RS)-2-mercaptomethylbutyric acid (pH 7.5); 0.00011 mM for (RS)-2-mercaptomethyl-2-methylbutanoic acid (pH 7.5); 0.00038 mM for (RS)-2-mercaptomethyl-2-methyl-3-phenylpropanoic acid (pH 7.5)

Park, J.D.; Kim, D.H. Sulfamide derivatives as transition state analogue inhibitors for carboxypeptidase A (2004), Bioorg. Med. Chem., 12, 2349-2356.
Organisms: Bos taurus, Homo sapiens
Substrates and products: O-(trans-4-chlorocinnamoyl)-L-phenyllactic acid + H2O -> trans-4-chlorocinnamic acid + L-phenyllactic acid [Homo sapiens]; O-(trans-p-chlorocinnamoyl)-L-phenylacetic acid + H2O -> ? [Bos taurus]
Metals and ions: Zn2+ (binds and stabilizes the active site) [Homo sapiens]
Inhibitors (-): (R)-N-(N-hydroxysulfamoyl)phenylalanine (competitive) [Bos taurus, Homo sapiens]; (R)-N-formyl-N-hydroxyphenylalanine [Bos taurus]; (R)-N-hydroxy-N-sulfamoyl-beta-phenylalanine (competitive) [Bos taurus, Homo sapiens]; (R)-N-sulfamoylphenylalanine [Bos taurus]; (R)-N-sulfamoylphenylalanine (competitive) [Homo sapiens]; (R,S)-3-phenyl-2-sulfamoyloxypropionic acid (competitive) [Homo sapiens]; (R,S)-N-(hydroxyaminocarbonyl)-phenylalanine (competitive) [Homo sapiens]; (R,S)-N-(N-hydroxysulfamoyl)phenylalanine (competitive) [Homo sapiens]; (R,S)-N-sulfamoylphenylalanine (competitive) [Homo sapiens]; (RS)-2-benzyl-3-sulfamoylpropionic acid [Bos taurus]; (RS)-3-phenyl-2-sulfamoyloxypropionic acid (competitive) [Bos taurus]; (RS)-N-(hydroxyaminocarbonyl)-phenylalanine [Bos taurus]; (RS)-N-formyl-N-hydroxyphenylalanine [Bos taurus]; (RS)-N-sulfamoylphenylalanine [Bos taurus]; (S)-N-(N-hydroxysulfamoyl)phenylalanine (competitive) [Bos taurus, Homo sapiens]; (S)-N-formyl-N-hydroxyphenylalanine [Bos taurus]; (S)-N-hydroxy-N-sulfamoyl-beta-phenylalanine (competitive) [Bos taurus, Homo sapiens]; (S)-N-sulfamoylphenylalanine [Bos taurus]; (S)-N-sulfamoylphenylalanine (competitive) [Homo sapiens]; sulfamide derivatives as transition state analogue inhibitors for carboxypeptidase A, synthesis, overview [Homo sapiens]
Ki: 0.00056 mM for (R)-N-formyl-N-hydroxyphenylalanine (pH 7.5) [Bos taurus]; 0.00065 mM for (S)-N-sulfamoylphenylalanine (pH 7.5) [Bos taurus]; 0.00142 mM for (RS)-N-sulfamoylphenylalanine (pH 7.5) [Bos taurus]; 0.00198 mM for (RS)-3-phenyl-2-sulfamoyloxypropionic acid (pH 7.5) [Bos taurus]; 0.00209 mM for (RS)-N-(hydroxyaminocarbonyl)-phenylalanine (pH 7.5) [Bos taurus]; 0.00209 mM for (R,S)-N-(hydroxyaminocarbonyl)-phenylalanine (pH 7.5) [Homo sapiens]; 0.0032 mM for (S)-N-(N-hydroxysulfamoyl)phenylalanine (pH 7.5) [Homo sapiens, Bos taurus]; 0.00353 mM for (RS)-2-benzyl-3-sulfamoylpropionic acid (pH 7.5) [Bos taurus]; 0.00495 mM for (S)-N-formyl-N-hydroxyphenylalanine (pH 7.5) [Bos taurus]; 0.039 mM for (R)-N-hydroxy-N-sulfamoyl-beta-phenylalanine (pH 7.5) [Homo sapiens, Bos taurus]; 0.067 mM for (RS)-N-formyl-N-hydroxyphenylalanine (pH 7.5) [Bos taurus]; 0.072 mM for (R)-N-(N-hydroxysulfamoyl)phenylalanine (pH 7.5) [Homo sapiens, Bos taurus]; 0.47 mM for (R)-N-sulfamoylphenylalanine (pH 7.5) [Bos taurus]; 1.9 mM for (S)-N-hydroxy-N-sulfamoyl-beta-phenylalanine (pH 7.5) [Homo sapiens, Bos taurus]
pH optimum: 7.5 (assay at) [Homo sapiens]
Names used: CPA [Homo sapiens]

Lee, M.; Kim, D.H. Hippuryl-alpha-methylphenylalanine and hippuryl-alpha-methylphenyllactic acid as substrates for carboxypeptidase A. Syntheses, kinetic evaluation and mechanistic implication (2000), Bioorg. Med. Chem., 8, 815-823.
Organisms: Bos taurus
Substrates and products: (S)-hippuryl-alpha-MePhe + H2O -> ?; (S)-hippuryl-alpha-methylphenyllactic acid + H2O -> ?; (S)-hippuryl-OPhe + H2O -> ?; hippuryl-Phe + H2O -> hippuric acid + Phe
Inhibitors (-): (R)-hippuryl-alpha-MePhe
Ki: 0.405 mM for (R)-hippuryl-alpha-MePhe (pH 7.5)
KM: 0.072 mM for (S)-hippuryl-OPhe (pH 7.5); 0.313 mM for (S)-hippuryl-alpha-MePhe (pH 7.5); 0.344 mM for (S)-hippuryl-alpha-methylphenyllactic acid (pH 7.5); 0.7 mM for hippuryl-Phe (pH 7.5)
kcat: 0.33 s-1 for (S)-hippuryl-alpha-MePhe (pH 7.5); 81 s-1 for hippuryl-Phe (pH 7.5); 477 s-1 for (S)-hippuryl-alpha-methylphenyllactic acid (pH 7.5); 682 s-1 for (S)-hippuryl-OPhe (pH 7.5)

Chung, S.J.; Kim, D.H. N-(Hydroxyaminocarbonyl)phenylalanine: a novel class of inhibitor for carboxypeptidase A (2001), Bioorg. Med. Chem., 9, 185-189.
Organisms: Bos taurus
Substrates and products: hippuryl-Phe + H2O -> hippuric acid + Phe
Inhibitors (-): 3-hydroxyaminocarbonyl-2-benzylpropanoic acid; D-N-(hydroxyaminocarbonyl)phenylalanine; L-N-(aminocarbonyl)phenylalanine; L-N-(hydroxyaminocarbonyl)phenylalanine; no inhibition by N-(aminocarbonyl)phenylalanine up to 3.6 mM; rac-2-benzyl-3-mercaptopropanoic acid; rac-N-(aminocarbonyl)phenylalanine; rac-N-(hydroxyaminocarbonyl)phenylalanine
Ki: 0.000011 mM for rac-2-benzyl-3-mercaptopropanoic acid (pH 7.5, pH 25°C); 0.00154 mM for D-N-(hydroxyaminocarbonyl)phenylalanine (pH 7.5, 25°C); 0.00209 mM for rac-N-(hydroxyaminocarbonyl)phenylalanine (pH 7.5, 25°C); 0.00456 mM for L-N-(hydroxyaminocarbonyl)phenylalanine (pH 7.5, 25°C); 0.01898 mM for L-N-(aminocarbonyl)phenylalanine (pH 7.5, 25°C); 0.0242 mM for 3-hydroxyaminocarbonyl-2-benzylpropanoic acid (pH 7.5, 25°C); 0.0585 mM for rac-N-(aminocarbonyl)phenylalanine (pH 7.5, 25°C)

Park, J.D.; Lee, K.J.; Kim, D.H. A new inhibitor design strategy for carboxypeptidase A as exemplified by N-(2-chloroethyl)-N-methylphenylalanine (2001), Bioorg. Med. Chem., 9, 237-243.
Organisms: Bos taurus
Substrates and products: hippuryl-Phe + H2O -> hippuric acid + Phe
Inhibitors (-): (R)-N-(2-chloroethyl)-N-methylphenylalanine; (S)-N-(2-chloroethyl)-N-methylphenylalanine; rac-2-benzyl-5-chloropentanoic acid
Ki: 0.00036 mM for (R)-N-(2-chloroethyl)-N-methylphenylalanine (pH 7.5); 0.0016 mM for rac-2-benzyl-5-chloropentanoic acid (pH 7.5); 0.0025 mM for (S)-N-(2-chloroethyl)-N-methylphenylalanine (pH 7.5)

Marino-Buslje, C.; Venhudova, G.; Molina, M.A.; Oliva, B.; Jorba, X.; Canals, F.; Aviles, F.X.; Querol, E. Contribution of C-tail residues of potato carboxypeptidase inhibitor to the binding to carboxypeptidase A A mutagenesis analysis (2000), Eur. J. Biochem., 267, 1502-1509.
Organisms: Bos taurus
Inhibitors (-): potato carboxypeptidase inhibitor; potato carboxypeptidase inhibitor mutant DELTA37-39; potato carboxypeptidase inhibitor mutant DELTA38-39; potato carboxypeptidase inhibitor mutant DELTA39; potato carboxypeptidase inhibitor mutant G39F; potato carboxypeptidase inhibitor mutant P36G; potato carboxypeptidase inhibitor mutant V38G; potato carboxypeptidase inhibitor mutant Y37F; potato carboxypeptidase inhibitor mutant Y37G
Ki: 0.0000017 mM for potato carboxypeptidase inhibitor; 0.0000056 mM for potato carboxypeptidase inhibitor mutant Y37G; 0.0000069 mM for potato carboxypeptidase inhibitor mutant DELTA39; 0.000125 mM for potato carboxypeptidase inhibitor mutant P36G; 0.000347 mM for potato carboxypeptidase inhibitor mutant Y37G/DELTA39
Names used: CPA